RPS10: pathway-derived functional interactions
Reactome functional interaction network. Organism: Homo sapiens.

RPS10 acts on [catalysis, same complex, shared input] EEF1A1, EIF2S1, EIF2S2, EIF2S3.
RPS10 acts on and is acted on by [catalysis, same complex, shared input] FAU, RPL10, RPL10A, RPL11, RPL12, RPL13, RPL13A, RPL14, RPL15, RPL17, RPL18, RPL18A, RPL19, RPL21, RPL22, RPL23, RPL23A, RPL24, RPL26, RPL27, RPL27A, RPL28, RPL29, RPL3, RPL30, RPL31, RPL32, RPL34, RPL35, RPL35A, RPL36, RPL36A, RPL37, RPL37A, RPL38, RPL39, RPL4, RPL41, RPL5, RPL6, RPL7, RPL7A, RPL8, RPL9, RPLP0, RPLP1, RPLP2, RPS11, RPS12, RPS13, RPS14, RPS15, RPS15A, RPS16, RPS17, RPS18, RPS19, RPS2, RPS20, RPS21, RPS23, RPS24, RPS25, RPS26, RPS27, RPS27A, RPS28, RPS29, RPS3, RPS3A, RPS4X, RPS4Y1, RPS5, RPS6, RPS7, RPS8, RPS9, RPSA, UBA52.
RPS10 is acted on by [activation, same complex, shared input] CSNK1D, CSNK1E.
RPS10 is acted on by [activation, shared input] EIF5.
RPS10 is acted on by [activation] BUD23, DNAJC3, GRSF1.
RPS10 is acted on by [catalysis, same complex, shared input] NOB1, SECISBP2.
RPS10 is acted on by [catalysis] SEC11A, SEC11C, SPCS1, SPCS2, SPCS3.
RPS10 is functionally linked, without direction, to [same complex, shared input] CASC3, DDOST, EEFSEC, EIF1AX, EIF3A, EIF3B, EIF3C, EIF3D, EIF3E, EIF3F, EIF3G, EIF3H, EIF3I, EIF3J, EIF3K, EIF3L, EIF3M, EIF4A1, EIF4A2, EIF4A3, EIF4B, EIF4E, EIF4G1, EIF4H, EIF5B, ETF1, GSPT1, GSPT2, IMPACT, MAGOH, MAGOHB, NCBP1, NCBP2, PABPC1, PPP2CA, PPP2R1A, PPP2R2A, RBM8A, RNPS1, RPN1, RPN2, SEC61B, SEC61G, SMG1, SMG5, SMG6, SMG7, SMG8, SMG9, SRP14, SRP19, SRP54, SRP68, SRP72, SRP9, SRPRA, SRPRB, SSR1, SSR2, SSR3, SSR4, TRAM1, UPF1, UPF2, UPF3A, UPF3B.
RPS10 is functionally linked, without direction, to [same complex] BYSL, EIF2AK4, GCN1, LTV1, PNO1, RIOK1, RIOK2, RPP14, RPP21, RPP25, RPP30, RPP38, RPP40, TSR1.
RPS10 is functionally linked, without direction, to [shared input] DCP1A, EEF2, PNRC2, RIOK3.